MARCHF5
Organism: Homo sapiens
Modification: ubiquitination
Protein name: E3 ubiquitin-protein ligase MARCHF5

Substrates and sites (the sources may list a subunit or partner of the modifying enzyme):
1. ERN1: Lys481 [SIGNOR; PMID 31368599]
2. MARCHF5: Cys65 [HPRD; PMID 16874301]; Cys68 [HPRD; PMID 16874301]
3. PRKN: Lys220 [SIGNOR; PMID 33565245]